Reaction: AH2 + CO2 = A + carbon monoxide(1+) + H2O
Not balanced or not checked.
Compounds:
- AH2 (MNXM1102421; seedM:cpd11610)
- CO2 (MNXM13; chebi:16526), CO2, charge 0, SMILES O=C=O
- A (MNXM35; chebi:13193), H4*, charge 0, SMILES [H][*]([H])([H])[H]
- carbon monoxide(1+) (MNXM726638; chebi:58072), CHO, charge 1, SMILES [H]C#[O+]
- H2O (WATER; mnx:WATER), H2O, charge 0, SMILES [H]O[H]

The same reaction in each source database:
- ModelSEED: H2O + CO + A = CO2 + AH2

Names: carbon-monoxide:acceptor oxidoreductase; Carbon-monoxide:(acceptor) oxidoreductase; R00296
EC numbers: 1.2.99.2 (Transferred entry: 1.2.7.4)
Source identifiers: ModelSEED rxn05803
MetaNetX MNXR125938
